MNXR188878: Succinyl-CoA ligase (ADP-forming)

Reaction: succinyl-CoA + ADP + phosphate = succinate + ATP + CoA
Mass and charge balanced.
Compounds:
- succinyl-CoA (MNXM1104774; chebi:57292), C25H35N7O19P3S, charge -5, SMILES CC(C)(COP(=O)([O-])OP(=O)([O-])OC[C@H]1O[C@@H](N2C=NC3=C2N=CN=C3N)[C@H](O)[C@@H]1OP(=O)([O-])[O-])[C@@H](O)C(=O)NCCC(=O)NCCSC(=O)CCC(=O)[O-]
- ADP (MNXM40333; chebi:456216), C10H12N5O10P2, charge -3, SMILES NC1=NC=NC2=C1N=CN2[C@@H]1O[C@H](COP(=O)([O-])OP(=O)([O-])[O-])[C@@H](O)[C@H]1O
- phosphate (MNXM9; chebi:43474), HO4P, charge -2, SMILES [H]OP(=O)([O-])[O-]
- succinate (MNXM25; chebi:30031), C4H4O4, charge -2, SMILES O=C([O-])CCC(=O)[O-]
- ATP (MNXM3; chebi:30616), C10H12N5O13P3, charge -4, SMILES NC1=NC=NC2=C1N=CN2[C@@H]1O[C@H](COP(=O)([O-])OP(=O)([O-])OP(=O)([O-])[O-])[C@@H](O)[C@H]1O
- CoA (MNXM727276; chebi:57287), C21H32N7O16P3S, charge -4, SMILES CC(C)(COP(=O)([O-])OP(=O)([O-])OC[C@H]1O[C@@H](N2C=NC3=C2N=CN=C3N)[C@H](O)[C@@H]1OP(=O)([O-])[O-])[C@@H](O)C(=O)NCCC(=O)NCCS
EC numbers: 6.2.1.5 (succinate--CoA ligase (ADP-forming))

The same reaction in each source database:
- BiGG SUCLm (Succinyl-CoA ligase (ADP-forming)): ADP C10H12N5O10P2 + Phosphate + Succinyl-CoA = ATP C10H12N5O13P3 + Coenzyme A + H+ + Succinate
- BiGG SUCOAS (Succinyl-CoA synthetase (ADP-forming)): ADP C10H12N5O10P2 + Phosphate + Succinyl-CoA = ATP C10H12N5O13P3 + Coenzyme A + Succinate
- BiGG SUCOASm (Succinate CoA ligase ADP forming): ADP C10H12N5O10P2 + Phosphate + Succinyl-CoA = ATP C10H12N5O13P3 + Coenzyme A + Succinate
- KEGG R00405 (succinate:CoA ligase (ADP-forming)): ATP + Succinate + CoA <=> ADP + Orthophosphate + Succinyl-CoA
- MetaCyc SUCCCOASYN-RXN (Succinate thiokinase; succinyl CoA synthesis): succinate + coenzyme A + ATP <=> succinyl-CoA + ADP + phosphate
- Rhea 17661: succinate + ATP + CoA = succinyl-CoA + ADP + phosphate
- SABIO-RK 260: ATP + Coenzyme A + Succinate = ADP + Phosphate + Succinyl-CoA
- ModelSEED rxn00285 (Succinate:CoA ligase (ADP-forming); A-SCS; A-STK (adenin nucleotide-linked succinate thiokinase); R00405; STK; Succinate thiokinase; Succinate--CoA ligase (ADP-forming); Succinyl-CoA ligase [ADP-forming] subunit beta; Succinyl-CoA synthetase (ADP-forming); succinate thiokinase; succinate--CoA ligase (ADP-forming); succinate-CoA ligase (ADP-forming); succinate:CoA ligase (ADP-forming); succinic thiokinase; succinyl CoA synthesis; succinyl coenzyme A synthetase; succinyl coenzyme A synthetase (adenosine diphosphate-forming); succinyl-CoA synthetase; succinyl-CoA synthetase (ADP-forming)): ATP + CoA + Succinate = ADP + Phosphate + Succinyl-CoA
- ModelSEED rxn28991 (Succinate thiokinase; A-SCS; A-STK (adenin nucleotide-linked succinate thiokinase); STK; SUCCCOASYN-RXN.m; Succinate--CoA ligase (ADP-forming); Succinate:CoA ligase (ADP-forming); Succinyl-CoA ligase [ADP-forming] subunit beta; Succinyl-CoA synthetase (ADP-forming); succinate thiokinase; succinate--CoA ligase (ADP-forming); succinate-CoA ligase (ADP-forming); succinate:CoA ligase (ADP-forming); succinic thiokinase; succinyl CoA synthesis; succinyl coenzyme A synthetase; succinyl coenzyme A synthetase (adenosine diphosphate-forming); succinyl-CoA synthetase; succinyl-CoA synthetase (ADP-forming)): ATP + CoA + Succinate = ADP + Phosphate + Succinyl-CoA
- VMH SUCOAS: ATP + Coenzyme A + Succinate => ADP + hydrogenphosphate + Succinyl-CoA
- VMH SUCOASm: Coenzyme A + ATP + Succinate => ADP + hydrogenphosphate + Succinyl-CoA
